Organism: Rattus norvegicus
Source: UbiBrowser, known E3 ligase substrates

Substrates (2):
- Dusp1 (dual specificity phosphatase 1): PMID 22199232
- Tnni3 (troponin I3, cardiac type): PMID 22199232

E3 family: F-box
E3 ubiquitin ligase: Fbxo32 (F-box protein 32)
